# histidyl-tRNA synthetase (Histidine--tRNA ligase, hisS, UniProt A6V0W1)

Organism: Pseudomonas paraeruginosa PA7
EC: 6.1.1.21
Copies in the complex: 2

## Reactions catalysed
L-Histidine + Adenosine triphosphate + Hydrogen Ion + tRNA(His) => Adenosine monophosphate + Pyrophosphate + L-Histidyl-tRNA(His)